ADH5
Organism: Homo sapiens

Complexes listed under this subunit:
- HT_DM_Cluster374: DUS4L, ADH1B, ADH1A, ADH4, ADH5, ADH6, ADH7 [Compleat; PMID 22036573]
- ADH5 x2 [PDB; PDB:3qj5, PDB:1mp0, PDB:1m6w, PDB:2fzw, PDB:1ma0, PDB:1mc5, PDB:1m6h, PDB:1teh]